Petroleum
Sebastes schlegelii, Comparative Toxicogenomics Database, MeSH D010578

Interactions in context:
- [Petroleum co-treated with corexit 9500] results in decreased activity of ACHE protein (PMID 19410657)
- [Petroleum co-treated with corexit 9500] results in increased activity of CYP1A protein (PMID 19410657)
- [Petroleum co-treated with corexit 9500] results in increased expression of CYP1A mRNA (PMID 19410657)
- [Petroleum co-treated with corexit 9500] results in increased expression of CYP1A protein (PMID 19410657)
